# BfrR - Bifidobacteriaceae

Organism: Bifidobacteriaceae
Source: RegPrecise 3
Regulator type: Transcription factor
Genomes: Bifidobacterium adolescentis ATCC 15703 (6 genes); Bifidobacterium longum subsp. infantis ATCC 15697 (6 genes); Bifidobacterium angulatum DSM 20098 (6 genes)
Most common sites: GACATTAAACGATTAACGAT, TGAGATAAACGATTAACGTT, TGAGATAAACGATTAACATT, GACATTAATCGATTAACGTC, TGGAATAATCGTTTAACGTT

Regulated gene orthologs, most conserved first:
- bfrB (Putative fructooligosaccharide ABC transporter, substrate-binding component): 3 of 3 genomes (BAD_1330, Blon_2061, BIFANG_00830)
- bfrC (Putative fructooligosaccharide ABC transporter, permease component 1): 3 of 3 genomes (BAD_1329, Blon_2060, BIFANG_00831)
- bfrD (Putative fructooligosaccharide ABC transporter, permease component 2): 3 of 3 genomes (BAD_1328, Blon_2059, BIFANG_00832)
- PF04854 (Predicted integral membrane protein, DUF624): 3 of 3 genomes (BAD_1327, Blon_2058, BIFANG_00833)
- bfrR (Putative transcriptional regulator of fructooligosaccharide utilization, LacI-family): 3 of 3 genomes (BAD_1326, Blon_2057, BIFANG_00834)
- bfrA (Beta-fructosidase (EC 3.2.1.26)): 3 of 3 genomes (BAD_1325, Blon_2056, BIFANG_00835)

Biological process: Fructooligosaccharides utilization
Regulator family: LacI
